Class: enzyme

Members:
thyroid peroxidase: TPO (thyroid peroxidase)
iodothyronine deiodinase 1: DIO1 (iodothyronine deiodinase 1)
iodothyronine deiodinase 2: DIO2 (iodothyronine deiodinase 2)
iodothyronine deiodinase 3: DIO3 (iodothyronine deiodinase 3)
iodotyrosine deiodinase: IYD (iodotyrosine deiodinase)

Target family: Thyroid hormone turnover